MNXR157283: FADH2 dehydrogenase (menaquinone 7 as acceptor)

Reaction: FADH2 + menaquinone-7 + 2 H(+) = menaquinol-7 + FAD
Mass and charge balanced.
Compounds:
- FADH2 (MNXM1105762; chebi:58307), C27H33N9O15P2, charge -2, SMILES CC1=CC2=C(C=C1C)N(C[C@H](O)[C@H](O)[C@H](O)COP(=O)([O-])OP(=O)([O-])OC[C@H]1O[C@@H](N3C=NC4=C3N=CN=C4N)[C@H](O)[C@@H]1O)C1=C(N2)C(=O)NC(=O)N1
- menaquinone-7 (MNXM12236; chebi:44245), C46H64O2, charge 0, SMILES CC(C)=CCC/C(C)=C/CC/C(C)=C/CC/C(C)=C/CC/C(C)=C/CC/C(C)=C/CC/C(C)=C/CC1=C(C)C(=O)C2=CC=CC=C2C1=O
- H(+) (MNXM1; mnx:PROTON), H, charge 1, SMILES [H+]
- menaquinol-7 (MNXM12233; chebi:64834), C46H66O2, charge 0, SMILES CC(C)=CCC/C(C)=C/CC/C(C)=C/CC/C(C)=C/CC/C(C)=C/CC/C(C)=C/CC/C(C)=C/CC1=C(C)C(O)=C2C=CC=CC2=C1O
- FAD (MNXM1364149; chebi:57692), C27H33N9O15P2, charge 0, SMILES CC1=CC2=C(C=C1C)N(C[C@H](O)[C@H](O)[C@H](O)COP(=O)(O)OP(=O)(O)OC[C@H]1O[C@@H](N3C=NC4=C3N=CN=C4N)[C@H](O)[C@@H]1O)C1=NC(=O)NC(=O)C1=N2

The same reaction in each source database:
- BiGG FADH2D (FADH2 dehydrogenase (menaquinone 7 as acceptor)): Flavin adenine dinucleotide oxidized + Menaquinol 7 C46H66O2 = Flavin adenine dinucleotide reduced + Menaquinone 7 C46H64O2
